Pathway: hydrogen sulfide biosynthesis
Organism: Rhodococcus opacus (strain B4)

Class: Sulfur metabolism

Sub-pathway: sulfite from sulfate
Member: Adenosine 5'-phosphosulfate reductase, gene cysH (ROP_09720), UniProt C1AUL1, EC 1.8.4.10
  [thioredoxin]-disulfide + sulfite + AMP + 2 H(+) = adenosine 5'-phosphosulfate + [thioredoxin]-dithiol [RHEA:21976]
  Cofactors: [4Fe-4S] cluster
  Location: Cytoplasm
  Function: Catalyzes the formation of sulfite from adenosine 5'-phosphosulfate (APS) using thioredoxin as an electron donor.
  Evidence for the pathway: by sequence model
